MNXR172762: prostaglandin-I synthase

Reaction: PGIS (MNXM1100146) + prostaglandin H2 (MNXM730289) = Enzyme-ligand complex (MNXM162296)
Not balanced or not checked.
Compounds:
- PGIS (MNXM1100146; sabiorkM:30974)
- prostaglandin H2 (MNXM730289; chebi:57405), C20H31O5, charge -1, SMILES CCCCC[C@H](O)/C=C/[C@@H]1[C@@H](C/C=C\CCCC(=O)[O-])[C@@H]2C[C@H]1OO2
- Enzyme-ligand complex (MNXM162296; sabiorkM:29030)
EC numbers: 5.3.99.4 (prostaglandin-I synthase)

The same reaction in each source database:
- SABIO-RK 14960: Prostaglandin H2 + PGIS = Enzyme-ligand complex
